Ligand: oxotremorine-M
Type: synthetic organic

Targets:
- M1 receptor [CHRM1] (agonist, full agonist; pKi 5.1; human; PMID 9224827)
- M1 receptor [Chrm1] (agonist, full agonist; pKi 5.6; rat; PMID 2537406)
- M2 receptor [CHRM2] (agonist, full agonist; pKi 4.9; human; PMID 9224827)
- M3 receptor [CHRM3] (agonist, full agonist; pKi 5.1; human; PMID 9224827)
- M4 receptor [CHRM4] (agonist, full agonist; pKi 5.2; human; PMID 9224827)